RHEA:82139: CMP-N-acetyl-9-O-acetyl-beta-neuraminate + a ganglioside GM1 = a ganglioside Ac-O-9-GD1a + CMP + H(+)

Left side:
- CMP-N-acetyl-9-O-acetyl-beta-neuraminate [CMP-N-β-acetyl-9-O-acetylneuraminate(2−)]: CHEBI:229947; formula C22H31N4O17P, charge -2; SMILES CC(=O)N[C@H]1[C@H]([C@H](O)[C@H](O)COC(C)=O)O[C@](OP(=O)([O-])OC[C@H]2O[C@@H](n3ccc(N)nc3=O)[C@H](O)[C@@H]2O)(C(=O)[O-])C[C@@H]1O
- a ganglioside GM1 [α-N-acetylneuraminosyl-(2→3)-[β-D-galactosyl-(1→3)-N-acetyl-β-D-galactosaminyl-(1→4)]-β-D-galactosyl-(1→4)-β-D-glucosyl-(1↔1')-ceramide(1−)]: CHEBI:82639; formula C41H66N3O31R2, charge -1; SMILES *C(=O)N[C@@H](CO[C@@H]1O[C@H](CO)[C@@H](O[C@@H]2O[C@H](CO)[C@H](O[C@@H]3O[C@H](CO)[C@H](O)[C@H](O[C@@H]4O[C@H](CO)[C@H](O)[C@H](O)[C@H]4O)[C@H]3NC(C)=O)[C@H](O[C@]3(C(=O)[O-])C[C@H](O)[C@@H](NC(C)=O)[C@H]([C@H](O)[C@H](O)CO)O3)[C@H]2O)[C@H](O)[C@H]1O)[C@@H](*)O
Right side:
- a ganglioside Ac-O-9-GD1a [α-N-acetyl-9-O-acetylneuraminosyl-(2→3)-β-D-galactosyl-(1→3)-N-acetyl-β-D-galactosaminyl-(1→4)-[N-acetyl-α-neuraminosyl-(2→3)]-β-D-galactosyl-(1→4)-β-D-glucosyl-(1↔1')-ceramide(2−)]: CHEBI:142211; formula C54H84N4O40R2, charge -2; SMILES [1*][C@@H](O)[C@H](CO[C@@H]1O[C@H](CO)[C@@H](O[C@@H]2O[C@H](CO)[C@H](O[C@@H]3O[C@H](CO)[C@H](O)[C@H](O[C@@H]4O[C@H](CO)[C@H](O)[C@H](O[C@]5(C(=O)[O-])C[C@H](O)[C@@H](NC(C)=O)[C@H]([C@H](O)[C@H](O)COC(C)=O)O5)[C@H]4O)[C@H]3NC(C)=O)[C@H](O[C@]3(C(=O)[O-])C[C@H](O)[C@@H](NC(C)=O)[C@H]([C@H](O)[C@H](O)CO)O3)[C@H]2O)[C@H](O)[C@H]1O)NC([2*])=O
- CMP [cytidine 5'-monophosphate(2−)]: CHEBI:60377; formula C9H12N3O8P, charge -2; SMILES Nc1ccn([C@@H]2O[C@H](COP(=O)([O-])[O-])[C@@H](O)[C@H]2O)c(=O)n1
- H(+) [hydron]: CHEBI:15378; formula H, charge 1; SMILES [H+]
Reaction SMILES (left to right): [H][C@@]1([C@H](O)[C@H](O)COC(C)=O)O[C@](OP(=O)([O-])OC[C@H]2O[C@@H](N3C=CC(N)=NC3=O)[C@H](O)[C@@H]2O)(C(=O)[O-])C[C@H](O)[C@H]1NC(C)=O.*C(=O)N[C@@H](CO[C@@H]1O[C@H](CO)[C@@H](O[C@@H]2O[C@H](CO)[C@H](O[C@@H]3O[C@H](CO)[C@H](O)[C@H](O[C@@H]4O[C@H](CO)[C@H](O)[C@H](O)[C@H]4O)[C@H]3NC(C)=O)[C@H](O[C@]3(C(=O)[O-])C[C@H](O)[C@@H](NC(C)=O)[C@]([H])([C@H](O)[C@H](O)CO)O3)[C@H]2O)[C@H](O)[C@H]1O)[C@@H](*)O>>[1*][C@@H](O)[C@H](CO[C@@H]1O[C@H](CO)[C@@H](O[C@@H]2O[C@H](CO)[C@H](O[C@@H]3O[C@H](CO)[C@H](O)[C@H](O[C@@H]4O[C@H](CO)[C@H](O)[C@H](O[C@]5(C(=O)[O-])C[C@H](O)[C@@H](NC(C)=O)[C@]([H])([C@H](O)[C@H](O)COC(C)=O)O5)[C@H]4O)[C@H]3NC(C)=O)[C@H](O[C@]3(C(=O)[O-])C[C@H](O)[C@@H](NC(C)=O)[C@]([H])([C@H](O)[C@H](O)CO)O3)[C@H]2O)[C@H](O)[C@H]1O)NC([2*])=O.NC1=NC(=O)N([C@@H]2O[C@H](COP(=O)([O-])[O-])[C@@H](O)[C@H]2O)C=C1.[H+]
Status: preliminary, chemically balanced.
Comment: ST3GAL1 (Q11201), ST3GAL2 (Q16842) and ST3GAL4 (Q11206) are sialyltransferases that add a sialyl residue to GM1 and produce GD1a, they could also use acetylated sialyl residue as substrate and produce the acetylated GD1a.
General form of 1 reaction(s):
- CMP-N-acetyl-9-O-acetyl-beta-neuraminate + a ganglioside GM1 (d18:1(4E)) = a ganglioside Ac-O-9-GD1a (d18:1(4E)) + CMP + H(+) (RHEA:82135)
